Organism: Brucella canis (strain ATCC 23365 / NCTC 10854 / RM-666)

Member: GTP 3',8-cyclase, gene moaA (BCAN_A0970), UniProt A9MAX5, EC 4.1.99.22
  GTP + AH2 + S-adenosyl-L-methionine = (8S)-3',8-cyclo-7,8-dihydroguanosine 5'-triphosphate + 5'-deoxyadenosine + L-methionine + A + H(+) [RHEA:49576]
  Cofactors: [4Fe-4S] cluster
  Evidence for the pathway: by sequence model
Member: Cyclic pyranopterin monophosphate synthase, gene moaC (BCAN_A1161), UniProt A9M5F5, EC 4.6.1.17
  (8S)-3',8-cyclo-7,8-dihydroguanosine 5'-triphosphate = cyclic pyranopterin phosphate + diphosphate [RHEA:49580]
  Function: Catalyzes the conversion of (8S)-3',8-cyclo-7,8-dihydroguanosine 5'-triphosphate to cyclic pyranopterin monophosphate (cPMP).
  Evidence for the pathway: by sequence model

Pathway: molybdopterin biosynthesis (cofactor biosynthesis) in Brucella canis (strain ATCC 23365 / NCTC 10854 / RM-666).
